Glycerol metabolism in Mycobacterium tuberculosis
Subsystem of Rienksma2014 - Genome-scale constraint-based metabolic model of M.tuberculosis (BioModels MODEL1411110000), a genome-scale metabolic model of Mycobacterium tuberculosis. It holds 1 reaction and 2 genes.

reaction | equation | compartment | EC | gene rule | PMID
GLPD2: R08657 | sn-Glycerol 3-phosphate + Ubiquinone (n=7) -> Ubiquinol (n=7) + Glycerone phosphate | cytoplasm | 1.1.5.3 | Rv3302c or Rv2249c | -

Genes: Rv3302c, Rv2249c